MNXR99224: Fatty-acyl-CoA elongation (n-C20:5CoA)

Reaction: (7Z,10Z,13Z,16Z,19Z)-docosapentaenoyl-CoA + CO2 + 4 NADP(+) + CoA + 3 H2O = (5Z,8Z,11Z,14Z,17Z)-eicosapentaenoyl-CoA + malonyl-CoA + 5 H(+) + O2 + 4 NADPH
Mass and charge balanced.

The same reaction in each source database:
- BiGG FAEL205 (Fatty-acyl-CoA elongation (n-C20:5CoA)): CO2 CO2 + Coenzyme A + 3 H2O H2O + 4 Nicotinamide adenine dinucleotide phosphate + Clupanodonyl CoA = 5 H+ + Malonyl CoA C24H33N7O19P3S + 4 Nicotinamide adenine dinucleotide phosphate - reduced + O2 O2 + Timnodonyl coenzyme A
- VMH FAEL205: O2 + 5 h + 4 Nicotinamide adenine dinucleotide phosphate - reduced + timnodonyl coenzyme A + Malonyl-CoA => 3 Water + 4 Nicotinamide adenine dinucleotide phosphate + Carbon dioxide + Coenzyme A + clupanodonyl CoA
